Reaction: diphosphate + a very-long-chain fatty acyl-CoA + AMP = ATP + CoA + a very long-chain fatty acid
Not balanced or not checked.
Compounds:
- diphosphate (MNXM11; chebi:33019), HO7P2, charge -3, SMILES [H]OP(=O)([O-])OP(=O)([O-])[O-]
- a very-long-chain fatty acyl-CoA (MNXM728070; metacycM:VERY-LONG-CHAIN-FATTY-ACYL-COA), C44H75N7O17P3S*, charge -4, SMILES [*]CCCCCCCCCCCCCCCCCCCCCCC(=O)SCCNC(=O)CCNC(=O)[C@H](O)C(C)(C)COP(=O)([O-])OP(=O)([O-])OC[C@H]1O[C@@H](N2C=NC3=C2N=CN=C3N)[C@H](O)[C@@H]1OP(=O)([O-])[O-]
- AMP (MNXM728294; chebi:456215), C10H12N5O7P, charge -2, SMILES NC1=NC=NC2=C1N=CN2[C@@H]1O[C@H](COP(=O)([O-])[O-])[C@@H](O)[C@H]1O
- ATP (MNXM3; chebi:30616), C10H12N5O13P3, charge -4, SMILES NC1=NC=NC2=C1N=CN2[C@@H]1O[C@H](COP(=O)([O-])OP(=O)([O-])OP(=O)([O-])[O-])[C@@H](O)[C@H]1O
- CoA (MNXM727276; chebi:57287), C21H32N7O16P3S, charge -4, SMILES CC(C)(COP(=O)([O-])OP(=O)([O-])OC[C@H]1O[C@@H](N2C=NC3=C2N=CN=C3N)[C@H](O)[C@@H]1OP(=O)([O-])[O-])[C@@H](O)C(=O)NCCC(=O)NCCS
- a very long-chain fatty acid (MNXM88827; chebi:58950), CO2*, charge -1, SMILES [*]C(=O)[O-]

The same reaction in each source database:
- MetaCyc: a very-long-chain fatty acid + coenzyme A + ATP => a very-long-chain fatty acyl-CoA + diphosphate + AMP
- MetaCyc: a very-long-chain 2,3,4-saturated fatty acid + coenzyme A + ATP => a very-long-chain 2,3,4-saturated fatty acyl CoA + diphosphate + AMP
- ModelSEED: ATP + CoA + Very-long-chain-fatty-acids = PPi + AMP + H+ + VERY-LONG-CHAIN-FATTY-ACYL-COA

Names: long-chain-fatty-acid--CoA ligase
EC numbers: 6.2.1; 6.2.1.3 (long-chain-fatty-acid--CoA ligase); 6.2.1.M30
Source identifiers: MetaCyc RXN-16415, MetaCyc RXN-19961, ModelSEED rxn40564
MetaNetX MNXR120068
